Caffeine metabolism (pathway)

ModelSEED model template for fungi. Each reaction is followed by the functional roles that bring it into a model.

S-Adenosyl-L-methionine + Xanthosine <=> S-Adenosyl-homocysteine + 7-Methylxanthosine (rxn07707; conditional)
H2O + 7-Methylxanthosine <=> H+ + D-Ribose + 7-Methylxanthine (rxn07708; conditional)
S-Adenosyl-L-methionine + 7-Methylxanthine <=> S-Adenosyl-homocysteine + H+ + Theobromine (rxn07709; conditional)
S-Adenosyl-L-methionine + Theobromine <=> S-Adenosyl-homocysteine + H+ + Caffeine (rxn07710; conditional)
NADPH + O2 + H+ + Caffeine <=> H2O + NADP + Formaldehyde + Paraxanthine (rxn07729; conditional)
  requires: unspecific monooxygenase (EC 1.14.14.1)
S-Adenosyl-L-methionine + Paraxanthine <=> S-Adenosyl-homocysteine + H+ + Caffeine (rxn07711; conditional)
NADH + O2 + H+ + Caffeine <=> H2O + NAD + Formaldehyde + Paraxanthine (rxn07744; conditional)
NADH + O2 + H+ + Paraxanthine <=> H2O + NAD + Formaldehyde + 7-Methylxanthine (rxn07747; conditional)
S-Adenosyl-L-methionine + 7-Methylxanthine <=> S-Adenosyl-homocysteine + H+ + Paraxanthine (rxn07712; gapfilling)
NADPH + O2 + H+ + Paraxanthine <=> H2O + NADP + Formaldehyde + 7-Methylxanthine (rxn07748; conditional)
NADH + O2 + H+ + 7-Methylxanthine <=> H2O + NAD + Formaldehyde + XAN (rxn07755; conditional)
H2O + O2 + 1-Methylxanthine <=> H2O2 + 1-Methyluric acid (rxn07732; conditional)
NADH + O2 + H+ + Caffeine <=> H2O + NAD + Formaldehyde + Theobromine (rxn07745; conditional)
NADH + O2 + H+ + Theobromine <=> H2O + NAD + Formaldehyde + 7-Methylxanthine (rxn07751; conditional)
NADPH + O2 + H+ + 7-Methylxanthine <=> H2O + NADP + Formaldehyde + XAN (rxn07756; conditional)
NADPH + O2 + H+ + Caffeine <=> H2O + NADP + Formaldehyde + Theobromine (rxn07746; conditional)
NADPH + O2 + H+ + Theobromine <=> H2O + NADP + Formaldehyde + 7-Methylxanthine (rxn07752; conditional)
H2O + O2 + 7-Methylxanthine <=> H2O2 + 7-Methyluric acid (rxn07769; conditional)
NADH + O2 + H+ + Paraxanthine <=> H2O + NAD + Formaldehyde + 1-Methylxanthine (rxn07749; conditional)
NADH + O2 + H+ + 1-Methylxanthine <=> H2O + NAD + Formaldehyde + XAN (rxn07759; conditional)
NADPH + O2 + H+ + Paraxanthine <=> H2O + NADP + Formaldehyde + 1-Methylxanthine (rxn07750; conditional)
NADPH + O2 + H+ + 1-Methylxanthine <=> H2O + NADP + Formaldehyde + XAN (rxn07760; conditional)
NADH + O2 + H+ + Theobromine <=> H2O + NAD + Formaldehyde + 3-Methylxanthine (rxn07753; conditional)
NADH + O2 + H+ + 3-Methylxanthine <=> H2O + NAD + Formaldehyde + XAN (rxn07757; conditional)
NADPH + O2 + H+ + Theobromine <=> H2O + NADP + Formaldehyde + 3-Methylxanthine (rxn07754; conditional)
NADPH + O2 + H+ + 3-Methylxanthine <=> H2O + NADP + Formaldehyde + XAN (rxn07758; conditional)
NADH + O2 + H+ + Caffeine <=> H2O + NAD + Formaldehyde + Theophylline (rxn07761; conditional)
NADH + O2 + H+ + Theophylline <=> H2O + NAD + Formaldehyde + 3-Methylxanthine (rxn07763; conditional)
NADPH + O2 + H+ + Caffeine <=> H2O + NADP + Formaldehyde + Theophylline (rxn07762; conditional)
NADPH + O2 + H+ + Theophylline <=> H2O + NADP + Formaldehyde + 3-Methylxanthine (rxn07764; conditional)
NADH + O2 + H+ + Theophylline <=> H2O + NAD + Formaldehyde + 1-Methylxanthine (rxn07765; conditional)
NADPH + O2 + H+ + Theophylline <=> H2O + NADP + Formaldehyde + 1-Methylxanthine (rxn07766; conditional)
H2O + O2 + Paraxanthine <=> H2O2 + 1,7-Dimethyluric acid (rxn07767; conditional)
H2O + O2 + Theobromine <=> H2O2 + 3,7-Dimethyluric acid (rxn07768; conditional)